TRPV6 (Homo sapiens): relations recorded in NCI Pathway Interaction Database
The pairs below are inferred automatically from reactions and complexes. Any citations are for those, not for the pair itself.

TRPV6 catalyses a step that follows the step catalysed by AGT [PMID 1883394, 8125934, 9846481, 10677043, 11287959, 11355880 and 11 more]; PTP4A3 [PMID 1883394, 8125934, 9846481, 10677043, 11287959, 11355880 and 11 more].